Curated chemical-gene interactions, Comparative Toxicogenomics Database
Organism: Rattus norvegicus

The compound results in increased expression of protein:
- Il1b, Il6, Inhba (PMID 36925032)

The compound results in decreased expression of mRNA:
- Nr4a1 (PMID 14622910)
- Slc1a1 (PMID 12183397)

Interactions in context:
- Capsaicin inhibits the reaction [the compound results in increased expression of IL1B protein] (PMID 36925032)
- Dizocilpine Maleate inhibits the reaction [the compound results in increased expression of IL1B protein] (PMID 36925032)
- Capsaicin inhibits the reaction [the compound results in increased expression of IL6 protein] (PMID 36925032)
- Dizocilpine Maleate inhibits the reaction [the compound results in increased expression of IL6 protein] (PMID 36925032)
- Capsaicin inhibits the reaction [the compound results in increased expression of INHBA protein] (PMID 36925032)
- Dizocilpine Maleate inhibits the reaction [the compound results in increased expression of INHBA protein] (PMID 36925032)
- Amphetamine promotes the reaction [the compound results in decreased expression of NR4A1 mRNA] (PMID 14622910)

Effects on cell and tissue processes:
- Capsaicin inhibits the reaction [the compound results in increased cell population proliferation], in Brain, Mast Cells (PMID 36925032)
- Dizocilpine Maleate inhibits the reaction [the compound results in increased cell population proliferation], in Brain, Mast Cells (PMID 36925032)
- the compound results in increased cell population proliferation, in Brain, Mast Cells (PMID 36925032)
- the compound results in decreased excitatory postsynaptic potential, in Globus Pallidus, Neurons (PMID 1422824)
- the compound affects inhibitory postsynaptic potential, in Globus Pallidus, Neurons (PMID 1422824)
- Capsaicin inhibits the reaction [the compound results in increased mast cell degranulation], in Brain, Mast Cells (PMID 36925032)
- Dizocilpine Maleate inhibits the reaction [the compound results in increased mast cell degranulation], in Brain, Mast Cells (PMID 36925032)
- the compound results in increased mast cell degranulation, in Brain, Mast Cells (PMID 36925032)

Compound: Ibotenic Acid (MeSH D007051)
